Menaquinone biosynthesis in Paraburkholderia xenovorans (strain LB400)

Class: Quinol/quinone metabolism

Sub-pathway: menaquinol from 1,4-dihydroxy-2-naphthoate
Step 2 of 2: Ubiquinone/menaquinone biosynthesis C-methyltransferase UbiE, gene ubiE (Bxeno_A0411), UniProt Q145P0, EC 2.1.1.163, 2.1.1.201
  a 2-demethylmenaquinol + S-adenosyl-L-methionine = a menaquinol + S-adenosyl-L-homocysteine + H(+) [RHEA:42640]
  a 2-methoxy-6-(all-trans-polyprenyl)benzene-1,4-diol + S-adenosyl-L-methionine = a 5-methoxy-2-methyl-3-(all-trans-polyprenyl)benzene-1,4-diol + S-adenosyl-L-homocysteine + H(+) [RHEA:28286]
  Function: Methyltransferase required for the conversion of demethylmenaquinol (DMKH2) to menaquinol (MKH2) and the conversion of 2-polyprenyl-6-methoxy-1,4-benzoquinol (DDMQH2) to 2-polyprenyl-3-methyl-6-methoxy-1,4-benzoquinol (DMQH2).
  Evidence for the pathway: by sequence model
